tm4sf5 (ZFIN:ZDB-GENE-040718-65)
GO-CAM causal activity model. Organism: Danio rerio.

Annotated activities:
- tm4sf5 acts causally upstream of or within skeletal muscle fiber development [mutant phenotype: PMID 24897542]
- tm4sf5 has no recorded molecular function [no data found: GO_REF:0000015]